ALDOA: innate immunity interactions
Curated in InnateDB. Organism: Homo sapiens.

- ALDOA interacts with ALDOC (physical association). two hybrid, PMID 25416956
- ALDOA interacts with IFNA4 (physical association). two hybrid, PMID 25416956
- ISG15 physically interacts with ALDOA (physical interaction). coimmunoprecipitation, epithelial cell, cervical cancer cell line, PMID 16009940
- SUZ12 interacts with ALDOA (physical association). anti bait coimmunoprecipitation, epithelial cell, prostate gland, PMID 24457600; affinity chromatography technology, PMID 24457600